TDRG1 (Homo sapiens): relations recorded in Comparative Toxicogenomics Database
Gene-to-gene relations here were derived automatically, often by joining two papers through a shared chemical. They need not mean that one gene acts on the other.

TDRG1 controls expression of BAX; BCL2; MIR873 [PMID 35524977]; PRKAR2B [PMID 35524977].
TDRG1 is affected by N-methyl-4-phenylpyridinium [PMID 24810058]; Resveratrol [PMID 23557933]; benzo[a]pyrene [PMID 27901495]; bisphenol A [PMID 31601247]; doxorubicin [PMID 35524977]; methylisothiazolinone [PMID 31629900]; propofol [PMID 35238236].